Glucocorticoid Receptor Agonism Leading to Impaired Fin Regeneration
Adverse outcome pathway 334, AOP-Wiki. Short name: GR Agonism Leading to Impaired Fin Regeneration

Abstract:
This adverse outcome pathway specifies the relationship between activation of the glucocorticoid receptor in fish species and impaired fin regeneration. Glucocorticoid receptor agonists are used in a variety of over the counter and prescribed medications. Though beneficial in many ways, the adverse effects associated with the use of exposure to GR agonists have not been well documented as those for other endocrine modes of action such as estrogen receptor agonism or inhibition of steroid biosynthesis. More recently, GR activity has been detected in wastewaters and wastewater impacted surface waters (van der Linden et al., 2008). Unlike mammals, fish can regenerate damaged or amputated limbs (fins). Damage to fins is a common throughout a fish’s life cycle (Wehner & Weidinger, 2015), and impaired or delayed ability to regenerate fins following damage can plausibly reduce ecological fitness making affected fish less capable of obtaining food, avoiding predation, and/or migrating within their range. This AOP will help to understand the potential ecological significance of being exposed to environmental GR agonists.

Events in order:
1. Molecular initiating event: Increase, Glucocorticoid receptor activation [molecular level]
2. Key event: Altered Cell Differentiation Signaling [molecular level]
3. Key event: Altered Bone Cell Homeostasis [cellular level]
4. Key event: Inhibition, Fin regeneration [tissue level]
5. Key event: Reduced, Swimming performance [individual level]
6. Adverse outcome: Decrease, Population growth rate [population level]

Causal links:
- Increase, Glucocorticoid receptor activation -> Altered Cell Differentiation Signaling (adjacent, evidence high)
- Altered Cell Differentiation Signaling -> Altered Bone Cell Homeostasis (adjacent, evidence high, quantitative understanding moderate)
- Altered Bone Cell Homeostasis -> Inhibition, Fin regeneration (adjacent, evidence moderate)
- Inhibition, Fin regeneration -> Reduced, Swimming performance (adjacent, evidence high)
- Reduced, Swimming performance -> Decrease, Population growth rate (adjacent, evidence high)

Prototypical stressors: Beclomethasone dipropionate monohydrate (CAS 77011-63-3); Dexamethasone (CAS 50-02-2)

Taxa (evidence): teleost fish (high)
Life stages: Larvae (high), Adult, reproductively mature (high), Juvenile (high)
Sex: Unspecific (high)

Background:
Pending

Regulatory relevance (Decrease, Population growth rate):
Maintenance of sustainable fish and wildlife populations (i.e., adequate to ensure long-term delivery of valued ecosystem services) is a widely accepted regulatory goal upon which risk assessments and risk management decisions are based.

Domain of applicability:
Domain | Evidence | Reasoning
Taxa | High | Biological plausibility suggests that fin regeneration occurs throughout the teleost class (Fu et al., 2013; Wehner & Weidinger, 2015).
Sex | High | Biological plausibility suggests that fin regeneration is not sex specific Empirical evidence shows fin regeneration occurs in both sex (Sengupta et al., 2012; Garland et al., 2019).
Lifestage | High | Biological plausibility suggests that fin regeneration is universal to a fish's life; excluding embryonic stage. Empirical evidence shows fin regeneration can occur ineven during larval stage.

Essentiality of the key events:
Essentiallity has beeen determined in the evidence assesment.

Weight of evidence:
Key Event | Evidence | Reasoning
Relationship 2077: GR agonism -> Cripto-1 Expression | Moderate | Empirical evidence for GR agonism leading to an increase in cripto-1 transcription is prevelant and has been replicated (Sengupta et al., 2012; Garland et al., 2019). The biological pathway regarding GR regulation of Cripto-1 is currently lacking.
Relationship 2078: Cripto-1 Expression -> Activin inhibition | Moderate | Empirical evidence has shown how the mechanism of cripto-1 inhibiting activin receptors occurs (Gray et al., 2003). Biological plausibility suggests cripto-1 is capable of binding with the ALK-4 subunit of the Activin receptor (Gray et al., 2003).
Relationship 2079: Activin Inhibition -> Inibition Fin Regeneration | High | Currently there is no emprical evidence measuring activin signalling, or lack there of, during the fin regeneration process. Biological plausibility suggests that activin signalling plays a strong and crucial roll in the fin regeneration process (Wehner & Weidinger, 2015).
Relationship 2080: Inhibition Fin Regeneration -> Decreased Swim Performance | High | Empirical evidence has shown that different fish species with amputated fins have a significant decrease in swim performance (Fu et al., 2013). Biological plausibility suggests that without a main source of locomotion, i.e. fins, locomotion itself will decrease (Fu et al., 2013).
Relationship 2081: Decreased Swim Performance -> Population Decrease | High | Biological plausibility suggests that without the ability to swim, fish will lack the mobility needed for predator avoidance, obtaining food, or migration (Fu et al., 2013).
Relationship 2082: Cripto-1 Expression -> Inhibition Fin Regeneration | Moderate | Empircal evidence showing the relationship between an increase in cripto-1 expression and an inhibition of fin regeneration is prevalent and has been replicated. This indicates an essentiality for cripto-1 expression for inhibition of fin regeneration to occur (Sengupta et al., 2012; Garland et al., 2019).

Known modulating factors:
Modulating Factor (MF) | Influence or Outcome | KER(s) involved
| |

Quantitative considerations:
Pending

Potential applications:
By collecting surface water samples, a screening for pharmaceuticals, personal care products and other known glucocorticoid agonists could provide insight to the potential risks of the afformentioned. A better understanding of the quantitative AOP would be an advantageous tool for risk assessors.

References:
Ellis T, Hoyle I, Oidtmann B, Turnbull JF, Jacklin TE, Knowles TG. 2009. Further development of the “Fin Index” method for quantifying fin erosion in rainbow trout. Aquaculture 289: 283-288. doi:10.1016/j.aquaculture.2009.01.022
Fu C, Cao ZD, Fu SJ. 2013. The effects of caudal fin loss and regeneration on the swimming performance of three cyprinid fish species with different swimming capacities. The Journal of Experimental Biology 216:3164-3174. doi:10.1242/jeb.084244
Garland MA, Sengupta S, Mathew LK, Truong L, Jong ED, Piersma AH, Du JL, Tanguay RL. 2019. Glucocorticoid receptor-dependent induction of cripto-1 (one-eyed pinhead) inhibits zebrafish caudal fin regeneration. Toxicology Reports 6:529-537. https://doi.org/10.1016/j.toxrep.2019.05.013
Gray PC, Harrison CA, Vale W. 2003. Cripto forms a complex with activin and type II activin receptors and can block activin signaling. Proceedings of the National Academy of Sciences of the United States of America 100(9):5193-5198. www.pnas.org/cgi/doi/10.1073/pnas.0531290100
Kaneko H, 2016. Handbook of Hormones: Pages 295-297, e33B-2.
Jaźwińska A, Badakov R, Keating MT. 2007. Activin-βA Signaling is Required for Zebrafish Fin Regeneration. Current Biology 17:1390-1395. DOI 10.1016/j.cub.2007.07.019
Kang HY, Shyr CR. 2011. Activins and Cell Migration. Vitamins and Hormons 85: 129-48. doi: 10.1016/B978-0-12-385961-7.00007-X.
Poss KD, Shen J, Keating MT, Nechiporuk A. 2003. Tales of Regeneration in Zebrafish. Developmental Dynamics 226:202-210. DOI 10.1002/dvdy.10220
Sengupta S, Bisson WH, Mathew LK, Kolluri SK, Tanguay RL. 2012. Alternative glucocorticoid receptor ligand binding structures influence outcomes in an in vivo tissue regeneration model. Comparative Biochemistry and Physiology, Part C 156:121-129. doi:10.1016/j.cbpc.2012.05.003
van der Linden SC, Heringa MB, Man HY, Sonneveld Edwin, Puijker LM, Brouwer A, van der Burg B. 2008. Detection of Multiple Hormonal Activities in Wastewater Effluents and Surface Water, Using a Panel of Steroid Receptor CALUX Bioassays. Envionmental Science & Technology 42(15):5814-5820. https://doi.org/10.1021/es702897y
Voesenek CJ, Muijres FT, van Leeuwen JL. 2018. Biomechanics of Swimming in Developing Larval Fish. Journal of Experimental Biology 221:jeb149583. doi: 10.1242/jeb.149583.
Wehner D, Weidinger G. 2015. Signaling networks organizing regenerative growth of the zebrafish fin. Trends in Genetics 31 (6):336-343. http://dx.doi.org/10.1016/j.tig.2015.03.012